1-(2-((1-ethoxycarbonyloxyethoxycarbonylmethyl)carbamoyl)-3-phenylpropyldisulfanylmethyl)-3-methylsulfanylpropylamine
Rattus norvegicus, Comparative Toxicogenomics Database, MeSH C534222

1-(2-((1-ethoxycarbonyloxyethoxycarbonylmethyl)carbamoyl)-3-phenylpropyldisulfanylmethyl)-3-methylsulfanylpropylamine results in decreased degradation of protein modified form:
- Pdyn, Penk, Pomc (PMID 18938155)

Interactions in context:
- N-methylnaloxone inhibits the reaction [1-(2-((1-ethoxycarbonyloxyethoxycarbonylmethyl)carbamoyl)-3-phenylpropyldisulfanylmethyl)-3-methylsulfanylpropylamine results in decreased degradation of PDYN protein modified form] (PMID 18938155)
- N-methylnaloxone inhibits the reaction [1-(2-((1-ethoxycarbonyloxyethoxycarbonylmethyl)carbamoyl)-3-phenylpropyldisulfanylmethyl)-3-methylsulfanylpropylamine results in decreased degradation of PENK protein modified form] (PMID 18938155)
- N-methylnaloxone inhibits the reaction [1-(2-((1-ethoxycarbonyloxyethoxycarbonylmethyl)carbamoyl)-3-phenylpropyldisulfanylmethyl)-3-methylsulfanylpropylamine results in decreased degradation of POMC protein modified form] (PMID 18938155)
